Type: peptide

Targets:
OT receptor [OXTR] (antagonist; pKi 8.3; human; PMID 7475979)
V1A receptor [AVPR1A] (antagonist; pKi 8.4-9.2; human; PMID 9884074, 9334232, 9322919, 9459574, 9264324, 10866830)
V1B receptor [AVPR1B] (antagonist; pKi 6.4-7.0; human; PMID 9884074, 9322919, 9459574, 9264324)
V2 receptor [AVPR2] (antagonist; pKi 6.7-7.1; human; PMID 9884074, 9322919, 9459574, 9264324, 10866830, 11012895)

Ligand: d(CH2)5[Tyr(Me)2]AVP